MNXR185049: adenosylcobinamide-GDP ribazoletransferase

Reaction: adenosylcob(III)inamide-GDP + adenine ribotide phosphate = GMP + 2 H(+) + Coalpha-[alpha-(adenin-9-yl)]-Cobeta-adenosylcobamide 5'-phosphate
Mass and charge balanced.
EC numbers: 2.7.8.26 (adenosylcobinamide-GDP ribazoletransferase)

The same reaction in each source database:
- MetaCyc RXN-19308: adenosylcobinamide-GDP + adenine ribotide phosphate => Coalpha-[alpha-(adenin-9-yl)]-Cobeta-adenosylcobamide 5'-phosphate + GMP + H+
- ModelSEED rxn43261: 7-alpha-D-Ribosyladenine 5'-phosphate + Adenosylcobinamide-GDP = H+ + GMP + Coalpha-[alpha-(adenin-9-yl)]-Cobeta-adenosylcobamide 5'-phosphate
